tebufenozide
Homarus americanus, Comparative Toxicogenomics Database, MeSH C082026

Interactions in context:
- ECR protein alternative form binds to tebufenozide (PMID 21722641)
